# DNA repair complex (NEIL2-PNK-Pol(beta)-LigIII(alpha)-XRCC1)

Organism: Homo sapiens
Source: CORUM
Cell line: HCT116 cells
Purification: anti bait coimmunoprecipitation
Reference: PMID 16982218

This complex is responsible for base-excision repair in mammals. Since the authors did not specify PNK (polynucleotide kinase) we used PNKP.

Subunits (5):
- LIG3 (DNA ligase 3): DNA ligase 3
- NEIL2 (nei like DNA glycosylase 2): Endonuclease 8-like 2
- PNKP (polynucleotide kinase 3'-phosphatase): Bifunctional polynucleotide phosphatase/kinase
- POLB (DNA polymerase beta): DNA polymerase beta
- XRCC1 (X-ray repair cross complementing 1): DNA repair protein XRCC1

Synonyms: LIG3-NEIL2-PNKP-POLB-XRCC1 complex
Functions: DNA binding; nucleus; DNA repair; base-excision repair
